# piperidine N-piperoyltransferase
KEGG ortholog K28805
Symbol: PS
EC: 2.3.1.145

Reactions catalysed
  (E,E)-Piperoyl-CoA + Piperidine <=> CoA + Piperine (R03994)

Pathways
  Tropane, piperidine and pyridine alkaloid biosynthesis (map00960)
